# Gastric cancer
Organism: Homo sapiens
Source: CPAD, cancer

Members (141):
- ADAMTS9, ADGRE5, ALOX12, ANXA1, ANXA2, AQP3, ARHGEF39, ARL6IP5, ARMCX1, AURKA, AXL, BAX, BCL2, BHLHE41, BIRC7, BMP2, BSG, CASC2, CCDC134, CCL18, CCN1, CCN2, CDH17, CDX2, CEACAM6, CEMIP, CISD2, CMTM3, CNDP2, CUL4A, CXCL1, CXCL10, CXCR3, CYFIP2, DACT1, DDAH1, DDX5, DIXDC1, DLL4, EPHA2, ERBB2, ERBB3, F2RL1, FBXW7, FOSL1, FOXO1, FOXP3, FZD6, GAS6, GDF2
- GKN1, GKN2, GPBAR1, GSK3B, HDAC1, HGF, HIF1A, HMGA2, HMGB1, HOXA13, HSP90B1, ID1, IFNA13, IFNAR1, IL17A, IL17B, IL18, IL33, IL6, KDR, KIF26B, LGALS1, LINC00052, LOXL2, LOXL4, LTF, LUM, MACC1, MAGI1, MDK, MECP2, MEF2D, MELK, MIF, MT2A, MYH9, NAIF1, NANOGP8, NTN1, NTS, PARK7, PDCD4, PDPK1, PEBP1, PFN1, PHB1, PINX1, PORCN, POSTN, PPARG
- PRKG1, PROM1, PRRX1, PTGS2, PTP4A3, RAB14, RABGEF1, RALBP1, RAP1B, RASAL1, RASSF10, RDX, RECQL4, REG1A, REG4, RETN, RNF43, RPSA, RRM2, SHH, SIRT6, SLC34A2, SMAD4, SPOP, SPP1, STAT3, STAT5B, TET1, TFAP2A, TGM2, TNFSF13, TRIM24, TSPAN8, TSPAN9, VAV3, VEGFA, VGLL4, VWCE, YEATS4, ZFX, ZNF143